Mechanistic network analysis predicts multiple affected signaling networks
Integrated Transcriptome and Pathway Analyses Revealed Multiple Activated Pathways in Breast Cancer. Radhakrishnan Vishnubalaji, et al. Front Oncol. 2019;9:910. PMC6759650, Figure 4

Mechanistic network analysis predicts multiple affected signaling networks. (A) Illustration of the ERBB2, (B) FOXM1, (C) ESR1, and (D) IGFBP2 mechanistic networks with predicted activated state of the network based on transcriptome data with subsequent predicted effects on downstream effector molecules. Figure legend illustrate the relationship between molecules within the network.

Text mining of the figure suggests these Homo sapiens genes: FOXM1, CDKN1A, SP1, ESR2, HDAC1, MYBL2, TP63, ESR1, TFAP2C, RARA, FOS, NCOA3, EP300, NCOA2, SP3, JUN, CTNNB1, IGFBP2, EGFR, FOXO1
